Organism: Homo sapiens
Category: Metabolite Pathway / Metabolic

Proteins
Solute carrier organic anion transporter family member 1B1 (SLCO1B1, Q9Y6L6)

Compounds and other labels in the diagram
Liver; Thiamine

Description
Thiamine is a drug that is not metabolized by the human body as determined by current research and biotransformer analysis. Thiamine passes through the liver and is then excreted from the body mainly through the kidney.

References
PMID 29126136, PMID 10358072, PMID 10601278, PMID 10644574

Pathway: Thiamine Drug Metabolism (SMP0130699, PW132367)